Curated chemical-gene interactions, Comparative Toxicogenomics Database
Organism: Mus musculus

The compound results in increased expression of mRNA:
- Abcg8, Cpt1a, Cyp17a1, Cyp1a2, Cyp2a5, Cyp2b10, Cyp2c29, Cyp2c37, Cyp2c50, Cyp2c54, Cyp2c55, Cyp3a11, Dgat1, Dgat2, Pla2g12a, Slco1a4, Sult1e1, Sult2a7, Ugt1a9 (PMID 34425431)
- Cyp51 (PMID 29337257)

The compound results in decreased expression of mRNA:
- Acsl3, Aox3, Cyp2c40, Cyp2d40, Cyp2j9, Dbi, Fabp1, Fabp2, Fabp5, Gk, Hmgcs1, Kcnn2, Mlxipl, Plin4, Ppara, Scd1, Srebf1 (PMID 34425431)

The compound results in increased activity of protein:
- Gpt (PMID 34425431)

The compound results in increased expression of protein:
- Pparg (PMID 34425431)

The compound results in decreased expression of protein:
- Srebf1 (PMID 34425431)

Effects on cell and tissue processes:
- the compound results in decreased cardiac muscle cell differentiation, in Embryonic Stem Cells, Cells, Cultured (PMID 29337257)
- the compound affects cholesterol metabolic process, in Serum (PMID 34425431)
- [the compound affects cholesterol metabolic process] which results in decreased abundance of Cholesterol, in Serum (PMID 34425431)
- the compound affects fatty acid metabolic process, in Liver (PMID 34425431)
- [the compound affects fatty acid metabolic process] which results in increased abundance of Fatty Acids, Nonesterified, in Liver (PMID 34425431)
- the compound affects glucose metabolic process, in Serum (PMID 34425431)
- the compound affects glucose metabolic process, in Liver (PMID 34425431)
- [the compound affects glucose metabolic process] which results in decreased abundance of Glucose, in Serum (PMID 34425431)
- [the compound affects glucose metabolic process] which results in decreased abundance of Glucose, in Liver (PMID 34425431)
- the compound affects glutathione metabolic process, in Liver (PMID 34425431)
- [the compound affects glutathione metabolic process] which results in decreased abundance of Glutathione, in Liver (PMID 34425431)
- the compound results in increased L-aspartate:2-oxoglutarate aminotransferase activity, in Liver (PMID 34425431)
- the compound results in increased L-aspartate:2-oxoglutarate aminotransferase activity, in Serum (PMID 34425431)
- the compound results in increased lipid droplet formation, in Hepatocytes (PMID 34425431)
- the compound affects pyruvate metabolic process, in Liver (PMID 34425431)
- [the compound affects pyruvate metabolic process] which results in increased abundance of Pyruvic Acid, in Liver (PMID 34425431)
- the compound results in increased superoxide dismutase activity, in Liver (PMID 34425431)
- the compound affects triglyceride metabolic process, in Liver (PMID 34425431)
- [the compound affects triglyceride metabolic process] which results in increased abundance of Triglycerides, in Liver (PMID 34425431)

Compound: difenoconazole (MeSH C115058)
